LPS lipid A biosynthesis in Streptococcus agalactiae serotype V (strain ATCC BAA-611 / 2603 V/R)

Class: Bacterial outer membrane biogenesis

Member: Bifunctional protein GlmU, gene glmU (SAG1538), UniProt Q8DYE6, EC 2.7.7.23, 2.3.1.157
  alpha-D-glucosamine 1-phosphate + acetyl-CoA = N-acetyl-alpha-D-glucosamine 1-phosphate + CoA + H(+) [RHEA:13725]
  N-acetyl-alpha-D-glucosamine 1-phosphate + UTP + H(+) = UDP-N-acetyl-alpha-D-glucosamine + diphosphate [RHEA:13509]
  Cofactors: Mg(2+)
  Location: Cytoplasm
  Evidence for the pathway: by sequence model
